MNXR135805: fatty-acid-CoA ligase (dodecanoate transport via vectoral Co-A coupling)

Reaction: dodecanoyl-CoA (MNXM1092909) [side 1] + diphosphate (MNXM11) [side 1] + AMP (MNXM728294) [side 1] = ATP (MNXM3) [side 1] + dodecanoate (MNXM402) [side 2] + CoA (MNXM727276) [side 1]
Mass and charge balanced. Transport between compartments.
Compounds:
- dodecanoyl-CoA (MNXM1092909; chebi:57375), C33H54N7O17P3S, charge -4, SMILES CCCCCCCCCCCC(=O)SCCNC(=O)CCNC(=O)[C@H](O)C(C)(C)COP(=O)([O-])OP(=O)([O-])OC[C@H]1O[C@@H](N2C=NC3=C2N=CN=C3N)[C@H](O)[C@@H]1OP(=O)([O-])[O-]
- diphosphate (MNXM11; chebi:33019), HO7P2, charge -3, SMILES [H]OP(=O)([O-])OP(=O)([O-])[O-]
- AMP (MNXM728294; chebi:456215), C10H12N5O7P, charge -2, SMILES NC1=NC=NC2=C1N=CN2[C@@H]1O[C@H](COP(=O)([O-])[O-])[C@@H](O)[C@H]1O
- ATP (MNXM3; chebi:30616), C10H12N5O13P3, charge -4, SMILES NC1=NC=NC2=C1N=CN2[C@@H]1O[C@H](COP(=O)([O-])OP(=O)([O-])OP(=O)([O-])[O-])[C@@H](O)[C@H]1O
- dodecanoate (MNXM402; chebi:18262), C12H23O2, charge -1, SMILES CCCCCCCCCCCC(=O)[O-]
- CoA (MNXM727276; chebi:57287), C21H32N7O16P3S, charge -4, SMILES CC(C)(COP(=O)([O-])OP(=O)([O-])OC[C@H]1O[C@@H](N2C=NC3=C2N=CN=C3N)[C@H](O)[C@@H]1OP(=O)([O-])[O-])[C@@H](O)C(=O)NCCC(=O)NCCS
EC numbers: 6.2.1.3 (long-chain-fatty-acid--CoA ligase)

The same reaction in each source database:
- ModelSEED rxn08449 (fatty-acid-CoA ligase (dodecanoate transport via vectoral Co-A coupling); FACOAL120t2pp): ATP [inside] + CoA [inside] + ddca [outside] = PPi [inside] + AMP [inside] + H+ [outside] + Lauroyl-CoA [inside]
